Emerging potential of autophagy-based therapies in the treatment of cystic fibrosis lung infections
The emerging potential of autophagy-based therapies in the treatment of cystic fibrosis lung infections. Robert D Junkins, et al. Autophagy. 2014 Mar 1;10(3):538-547. PMC4077897, F1

Figure 1. Defective CFTR disrupts BECN1 PtdIns3K activity and impairs clearance of CF-associated pathogens. Mutations in the CFTR/cystic fibrosis transmembrane conductance regulator drive increased intracellular levels of reactive oxygen species (ROS) and calcium (Ca2+) leading to increased small ubiquitin-like modification (SUMO)ylation of TGM2/ transglutaminase 2. This SUMOylation prevents ubiquitination and proteasomal degradation of the protein, leading to greatly enhanced TGM2 activity, which in turns feeds back to drive ROS production. Increased TGM2 also promotes crosslinking of the BECN1/Beclin-1 phosphatidylinositol 3 kinase (PtdIns3K) complex leading the generation of BECN1, SQSTM1, HDAC6/histone deacetylase 6 and ubiquitin positive aggresomes. Accumulation of BECN1 in aggresomes results in a functional sequestration of the PtdIns3K complex that prevents ER translocation necessary for the initiation of autophagy, or phagosome localization necessary for LC3-associated phagocytosis (LAP). Upon entering the cell, P. aeruginosa can become targeted to the autophagy pathway through yet uncharacterized mechanisms. LAP may also play a role in the clearance of intracellular P. aeruginosa bacteria. Following phagocytosis B. cepacia, H. influenzae and NTM persist within the phagocytic/endocytic pathway where they actively inhibit lysosomal fusion with bacteria containing vesicles. In healthy macrophages, B. cepacia containing vacuoles are targeted to the autophagy pathway for degradation. A similar mechanism is involved in the clearance of M. tubercuolosis, which employs the same intracellular life cycle as NTMs. However whether or not NTMs are specifically targeted for degradation by the autophagy pathway remains undefined. Similarly, the role of autophagy in the clearance of intracellular H. influenzae remains unknown. Following phagocytosis, the degradation of A. fumigatus spores requires LAP for effective lysosomal degradation. Unlike the other common CF-associated pathogens, S. aureus escapes from the phagosome upon entering the cell. Cytosolic bacteria, or bacteria contained within damaged phagosomes are subsequently targeted to the autophagy pathway where they inhibit lysosomal fusion, creating a replicative niche for the bacteria.

Candidate Homo sapiens genes, from OCR of the figure and alias matching: NTM, HDAC6, CFTR, LAP, ATG14, AMBRA1, BECN1, TGM2, PI3, PIK3R4, SQSTM1
